Organism: Arabidopsis thaliana
Source: PlantGSEA

Genes (157):
ABCB19 ACLA-1 ADG1 ADK1 AGP31 AIR1 ALDH2C4 ANNAT1 AT1G04800 AT1G09310 AT1G09640 AT1G12000 AT1G15280 AT1G28400 AT1G29660 AT1G29670 AT1G33290 AT1G45332 AT1G49750 AT1G49980 AT1G54010 AT1G55360 AT1G67340 AT1G67870 AT1G71695
AT2G05920 AT2G27680 AT2G38380 AT2G40770 AT2G43150 AT3G01190 AT3G06150 AT3G08030 AT3G12710 AT3G16370 AT3G19340 AT3G47070 AT3G49220 AT3G62040 AT4G01150 AT4G10060 AT4G11320 AT4G13840 AT4G18030 AT4G22610 AT4G23820 AT4G27900 AT4G32460 AT4G33070 AT4G38080
AT5G02230 AT5G07580 AT5G16030 AT5G23820 AT5G26260 AT5G28150 AT5G28500 AT5G38980 AT5G44020 AT5G48560 AT5G62890 ATAUX2-11 ATS9 BCAT4 BES1 BGAL3 BGLU11 BGLU44 bHLH093 CA1 CaS CHL CIA2 CLH1 CSI1
CSP41A CYP708A2 CYS1 DGR2 DHAR1 DR4 DWF1 EMB3113 ENODL18 ERD4 EXPA8 EXT3 FAD2 FAD3 FLA8 FNR1 GAD2 GAPB GER1 GER3 GH9B7 GSTU26 HB52 HCEF1 HCF243
HSL1 IAA28 IAA7 IAA8 JR1 KT1 LACS1 LP1 LSM1A MAM1 MIPS1 MLP34 mMDH1 NAI2 NIA2 NRT1.7 NSP1 NUDT24 OEP6 OTP51 PAL4 PCC1 PELPK1 PFK7 PGK1
PGM PHS2 PIP2E PMEAMT PnsB5 PPC1 PRK PRMT11 PRXQ PSRP3/1 PTAC13 PTAC16 RCP1 RGLG2 RPL15 SAUR21 SBPASE SHM1 SULTR3;1 TBL25 TBL39 TT10 TUA2 TUA4 TUA6
TUB5 UMAMIT30 UMAMIT8 VSP1 VSP2 WAT1 XYL1

Set: CHANG_AZA-DC+TSA_DN
Aza-dC+TSA downregulated (TableS1 PubmedID:15516340)
Collection: Literature
